Pathway figure: Nucleotide Pool Imbalance and Antibody Gene Diversification
Paper: Nucleotide Pool Imbalance and Antibody Gene Diversification. Asim Azhar, et al. Vaccines (Basel). 2021 Oct;9(10):1050. PMC8538681, F1
Automatic matches of the figure's words to Homo sapiens gene names (unchecked): ADO, ADA, PNP, NDP, SAMHD1
Automatic matches of the figure's words to Mus musculus gene names (unchecked): Ado, Ada, Pnp, Dino, Ndp, Samhd1

Caption: Nucleotide metabolic pathways associated with antibody gene diversification. The optimal dNTP pool is determined by the balance between de novo synthesis, consumption of synthesized nucleotides, and their degradation. RNR is the key enzyme that provides the balanced supply of dNTPs by converting ribonucleotides to deoxyribonucleotides. The nucleotide salvage pathways contribute to the dNTP pool by converting nitrogen bases and nucleosides back to nucleotides. SAMHD1, a dNTP hydrolase, degrades nucleotides to maintain low levels of dNTPs in the G1 phase. ADA and PNP are the key enzymes of the purine salvage pathway. ADA converts deoxyadenosine to deoxyinosine, and adenosine to inosine, respectively. PNP converts guanosine and deoxyguanosine to guanine, inosine, and deoxyinosine to hypoxanthine. The accumulated dAdo in ADA deficiency inhibits SAH hydrolase, leading to accumulation of SAH, which inhibits transmethylation of various biomolecules. The effects of the inhibition or deficiency of RNR, SAMHD1, ADA, and PNP are also summarized. RNR: ribonucleotide reductase; SAMHD1: sterile alpha motif and histidine-aspartic acid domain-containing protein 1; dNTP: deoxynucleoside triphosphate; NDP: nucleoside diphosphate; dNDP: deoxynucleoside diphosphate; dNMP: deoxynucleoside monophosphate; dATP: deoxyadenosine triphosphate; dGTP: deoxyguanosine triphosphate; dNs: deoxyribonucleosides; PPP: triphosphate; ADA: adenosine deaminase; PNP: purine nucleoside phosphorylase; Ado: adenosine; dAdo: deoxyadenosine; Ino: Inosine; dIno: deoxyinosine; dGua: deoxyguanosine; SAM: S-adenosyl methionine; SAH: S-adenosyl homocysteine; SAHH: SAH hydrolase; Hyc: homocysteine; Met: methionine; X: a biomolecule; and X-CH3: a methylated biomolecule.
